MNXR169582: reaction in the MetaNetX namespace

Reaction: diphosphate (MNXM11) + an aldehyde (MNXM277) + NADP(+) (MNXM5) + AMP (MNXM728294) = ATP (MNXM3) + NADPH (MNXM738702) + a carboxylate (MNXM739611)
Not balanced or not checked.
Compounds:
- diphosphate (MNXM11; chebi:33019), HO7P2, charge -3, SMILES [H]OP(=O)([O-])OP(=O)([O-])[O-]
- an aldehyde (MNXM277; chebi:17478), CHO*, charge 0, SMILES [*]C=O
- NADP(+) (MNXM5; chebi:58349), C21H25N7O17P3, charge -3, SMILES NC(=O)C1=CC=C[N+]([C@@H]2O[C@H](COP(=O)([O-])OP(=O)([O-])OC[C@H]3O[C@@H](N4C=NC5=C4N=CN=C5N)[C@H](OP(=O)([O-])[O-])[C@@H]3O)[C@@H](O)[C@H]2O)=C1
- AMP (MNXM728294; chebi:456215), C10H12N5O7P, charge -2, SMILES NC1=NC=NC2=C1N=CN2[C@@H]1O[C@H](COP(=O)([O-])[O-])[C@@H](O)[C@H]1O
- ATP (MNXM3; chebi:30616), C10H12N5O13P3, charge -4, SMILES NC1=NC=NC2=C1N=CN2[C@@H]1O[C@H](COP(=O)([O-])OP(=O)([O-])OP(=O)([O-])[O-])[C@@H](O)[C@H]1O
- NADPH (MNXM738702; chebi:57783), C21H26N7O17P3, charge -4, SMILES NC(=O)C1=CN([C@@H]2O[C@H](COP(=O)([O-])OP(=O)([O-])OC[C@H]3O[C@@H](N4C=NC5=C4N=CN=C5N)[C@H](OP(=O)([O-])[O-])[C@@H]3O)[C@@H](O)[C@H]2O)C=CC1
- a carboxylate (MNXM739611; chebi:29067), CO2*, charge -1, SMILES [*]C(=O)[O-]

The same reaction in each source database:
- Rhea 50916: a carboxylate + NADPH + ATP + H(+) = an aldehyde + AMP + diphosphate + NADP(+)
